Pathway figure: Apoptotic caspases elicit Tax-independent transcription of the HTLV-1 LTR
Paper: Human T cell leukemia virus type 1 (HTLV-1) latency: Death signaling awakens the sleeping retrovirus. Kuan-Teh Jeang. Cell Cycle. 2011 Nov 15;10(22):3824-3825. PMC3356803, F1

Caption: Apoptotic caspases elicit Tax-independent transcription of the HTLV-1 LTR. A schematic model as outlined by Abou-Kandil et al. is presented wherein ambient environmental stress triggers DNA damage in HTLV-1-infected cells. This leads to activation of a caspase 2, −9 pathway. In a still to be clarified mechanism, caspase 9 activity promotes the formation of a Sp1-p53 transcription hetero-complex which activates the HTLV-1 LTR by binding to resident Sp1-site. Sp1-p53 bound LTR transcribes Tax mRNA which is synthesized into Tax protein. Tax protein feedsback to the LTR to further increase transcription. Tax also counters caspase 9-mediated cellular apoptosis and elicits additional events that lead to the eventual transformation of virus-infected cells.
